SL (sulfatide) biosynthesis in medial Golgi cisternae via GAL3ST1 (Human)
GO-CAM causal activity model. Organism: Homo sapiens.

Activities:
1. sulfate adenylyltransferase (ATP) activity, enabled by PAPSS1 [direct assay: PMID 9668121]
   sulfate (located in cytosol) + ATP(4-) (located in cytosol) => 5'-adenylyl sulfate(2-) (located in cytosol) + diphosphate(3-) (located in cytosol) [PMID 9668121]
   occurs in: cytosol [PMID 9668121]
   part of: 3'-phosphoadenosine 5'-phosphosulfate biosynthetic process (part of glycosphingolipid biosynthetic process) [PMID 9668121]
2. adenylylsulfate kinase activity, enabled by PAPSS1 [direct assay: PMID 9668121]
   5'-adenylyl sulfate(2-) (located in cytosol) + ATP(4-) (located in cytosol) => 3'-phosphonato-5'-adenylyl sulfate(4-) (located in cytosol) + ADP(3-) (located in cytosol) [PMID 9668121]
   occurs in: cytosol [PMID 22242175]
   part of: 3'-phosphoadenosine 5'-phosphosulfate biosynthetic process (part of glycosphingolipid biosynthetic process) [PMID 9668121]
3. 3'-phosphoadenosine 5'-phosphosulfate transmembrane transporter activity, enabled by SLC35B2 [direct assay: PMID 12716889]
   3'-phosphonato-5'-adenylyl sulfate(4-) (located in cytosol) => 3'-phosphonato-5'-adenylyl sulfate(4-) (located in lumenal side of medial-Golgi cisterna membrane) [PMID 12716889]
   occurs in: Golgi medial cisterna membrane [PMID 34597626]
   part of: 3'-phosphoadenosine 5'-phosphosulfate transport (part of glycosphingolipid biosynthetic process) [PMID 12716889]
4. galactosylceramide sulfotransferase activity, enabled by GAL3ST1 [direct assay: PMID 8830034]
   N-acyl-beta-D-galactosylsphingosine (located in lumenal side of medial-Golgi cisterna membrane) + 3'-phosphonato-5'-adenylyl sulfate(4-) (located in lumenal side of medial-Golgi cisterna membrane) => beta-D-galactosylceramide sulfate(1-) (located in lumenal side of medial-Golgi cisterna membrane) + adenosine 3',5'-bismonophosphate(4-) (located in lumenal side of medial-Golgi cisterna membrane) [PMID 8830034]
   occurs in: lumenal side of medial-Golgi cisterna membrane [PMID 30497846]
   part of: galactosylceramide biosynthetic process (part of glycosphingolipid biosynthetic process) [PMID 8830034]

Gene products: GAL3ST1, PAPSS1, SLC35B2